Glycogenosis, Type IV. Amylopectinosis, Anderson Disease
Source: PathBank, through Pathway Commons. Organism: Homo sapiens.
These relations were computed from reaction records, so a cited paper may support only one of the underlying steps.

Network:
- AGL catalyses a step that precedes the step catalysed by GCK [PMID 1502186, 1545870, 1570017, 1871135, 2961257, 7150652 and 10 more]; HK2 [PMID 1871135, 2177945, 2961257, 7150652, 8325892, 8786021 and 7 more]; PYGL [PMID 2961257, 9536091].
- Each of AMY1A, AMY1B, AMY1C catalyses a step that precedes the step catalysed by MGAM [PMID 385176, 890964, 2452973, 3143729, 3897250, 8368500 and 4 more].
- GBE1 catalyses a step that precedes the step catalysed by PYGL.
- GCK catalyses a step that precedes the step catalysed by GPI; PGM1 [PMID 1871135, 2533352, 4829444, 7150652, 7902568, 8325892 and 8 more].
- GPI catalyses a step that precedes the step catalysed by PGM1 [PMID 2241164, 4829444, 7902568, 7989588, 8530082, 11371164 and 4 more].
- GYS2 catalyses a step that precedes the step catalysed by AGL, GBE1.
- HK2 catalyses a step that precedes the step catalysed by GPI [PMID 2241164, 8530082, 19064002]; PGM1 [PMID 1871135, 2177945, 2533352, 4829444, 7150652, 7902568 and 10 more].
- MGAM catalyses a step that precedes the step catalysed by AMY1A, AMY1B, AMY1C [PMID 385176, 890964, 1560017, 3143729, 8528071]; GCK [PMID 4743896, 6814909, 8325892]; HK2 [PMID 2177945, 4743896, 6814909, 21177945].
- PGM1 catalyses a step that precedes the step catalysed by GPI [PMID 2241164, 4829444, 8530082, 19064002]; PGM2L1 [PMID 2533352]; UGP2 [PMID 2533352, 4829444, 5348606, 5427280, 7902568, 8631325 and 1 more].
- PYGL catalyses a step that precedes the step catalysed by AGL [PMID 2961257, 9536091]; GBE1; PGM1 [PMID 2533352, 3346228, 4829444, 9536091]; PGM2L1 [PMID 9536091]; UGP2 [PMID 2667896, 3346228, 5348606, 5427280, 8631325, 9119383 and 2 more].
- SI catalyses a step that precedes the step catalysed by GCK [PMID 807575, 8325892]; HK2 [PMID 807575, 2177945, 21177945].
- UGDH catalyses a step that precedes the step catalysed by UGT2B11 [PMID 1352209, 2249376, 8301571, 12433823, 14570768, 14680362].
- UGP2 catalyses a step that precedes the step catalysed by GYS2 [PMID 5348606, 5427280, 8602861, 8631325, 8831078, 9119383 and 10 more]; UGDH [PMID 5348606, 5427280, 8631325, 9119383, 9296457, 9737970 and 1 more].
- Isovalerylglucuronide is consumed under control of GUSB.
- Glyceric acid 1,3-biphosphate is consumed under control of PGM2L1.
- UDP-D-glucose is consumed under control of GYS2 [PMID 17478001]; PGM1, UGDH.
- Each of water, NAD(+) is consumed under control of UGDH.
- ATP is consumed under control of GCK.
- UTP is consumed under control of UGP2.
- D-glucopyranose 1-phosphate is consumed under control of PGM1, PGM2L1, UGP2.
- beta-D-fructofuranose 6-phosphate is consumed under control of GPI.
- UDP-alpha-D-glucuronic acid is consumed under control of UGT2B11.
- alpha-D-glucose is consumed under control of GCK [PMID 1502186, 1545870, 1570017, 1871135, 7150652, 8325892 and 8 more]; MGAM.
- sucrose is consumed under control of SI [PMID 807575, 1560017, 3143729, 3800897, 3897250, 16329100 and 1 more].
- phosphate(3-) is consumed under control of PYGL.
- glycogen is consumed under control of AMY1A, AMY1B, AMY1C, PYGL.
- amylose is consumed under control of AGL, GBE1.
- beta-D-fructofuranose is consumed under control of HK2.
- dextrin is consumed under control of MGAM.
- D-glucopyranose 6-phosphate is consumed under control of GPI; PGM1 [PMID 2533352].
- alpha-D-glucosyl-(1->4)-alpha-D-mannose is consumed under control of AGL, MGAM.
- Isovalerylglucuronide is used to produce alcohol, alpha-D-glucuronic acid.
- Glyceric acid 1,3-biphosphate is used to produce 3-phosphoglyceric acid, alpha-D-glucose 1,6-bisphosphate.
- UDP-D-glucose is used to produce D-glucopyranose 1-phosphate, NADH, UDP, UDP-alpha-D-glucuronic acid, amylose.
- Each of water, NAD(+) is used to produce NADH, UDP-alpha-D-glucuronic acid.
- ATP is used to produce ADP, D-glucopyranose 6-phosphate.
- UTP is used to produce UDP-D-glucose, diphosphate(4-).
- D-glucopyranose 1-phosphate is used to produce 3-phosphoglyceric acid, D-glucopyranose 6-phosphate, UDP-D-glucose, alpha-D-glucose 1,6-bisphosphate, diphosphate(4-).
- beta-D-fructofuranose 6-phosphate is used to produce D-glucopyranose 6-phosphate.
- UDP-alpha-D-glucuronic acid is used to produce Isovalerylglucuronide, UDP.
- alpha-D-glucose is used to produce ADP, D-glucopyranose 6-phosphate, glycogen.
- sucrose is used to produce alpha-D-glucose [PMID 807575, 3800897, 3897250]; beta-D-fructofuranose.
- phosphate(3-) is used to produce D-glucopyranose 1-phosphate, amylose.
- glycogen is used to produce D-glucopyranose 1-phosphate, amylose, dextrin.
- amylose is used to produce alpha-D-glucose, glycogen.
- beta-D-fructofuranose is used to produce beta-D-fructofuranose 6-phosphate.
- Each of dextrin, alpha-D-glucosyl-(1->4)-alpha-D-mannose is used to produce alpha-D-glucose.
- D-glucopyranose 6-phosphate is used to produce D-glucopyranose 1-phosphate, beta-D-fructofuranose 6-phosphate.
- AGL controls production of alpha-D-glucose [PMID 2961257, 9691087]; glycogen.
- Each of AMY1A, AMY1B, AMY1C controls production of dextrin.
- GBE1 controls production of glycogen.
- GCK controls production of ADP; D-glucopyranose 6-phosphate [PMID 8325892].
- GPI controls production of D-glucopyranose 6-phosphate, beta-D-fructofuranose 6-phosphate.
- GUSB controls production of alcohol, alpha-D-glucuronic acid.
- GYS2 controls production of UDP, amylose.
- HK2 controls production of beta-D-fructofuranose 6-phosphate.
- MGAM controls production of alpha-D-glucose [PMID 3897250, 12547908]; glycogen.
- PGM1 controls production of D-glucopyranose 1-phosphate; D-glucopyranose 6-phosphate [PMID 2533352].
- PGM2L1 controls production of 3-phosphoglyceric acid; alpha-D-glucose 1,6-bisphosphate [PMID 17804405, 18927083].
- PYGL controls production of D-glucopyranose 1-phosphate, amylose.
- SI controls production of alpha-D-glucose [PMID 807575, 3800897, 3897250, 7906143, 9446624, 12547908 and 1 more]; beta-D-fructofuranose [PMID 807575].
- UGDH controls production of NADH, UDP-alpha-D-glucuronic acid.
- UGP2 controls production of UDP-D-glucose, diphosphate(4-).
- UGT2B11 controls production of Isovalerylglucuronide; UDP [PMID 8687483, 16258079].
- Each of Glyceric acid 1,3-biphosphate, UTP reacts with D-glucopyranose 1-phosphate.
- UDP-D-glucose reacts with NAD(+), water.
- water reacts with NAD(+).
- ATP reacts with alpha-D-glucose.
- phosphate(3-) reacts with glycogen.

Genes (18): AGL, AMY1A, AMY1B, AMY1C, GBE1, GCK, GPI, GUSB, GYS2, HK2, MGAM, PGM1, PGM2L1, PYGL, SI, UGDH, UGP2, UGT2B11
Small molecules (27): 3-phosphoglyceric acid; ADP; ATP; D-glucopyranose 1-phosphate; D-glucopyranose 6-phosphate; Glyceric acid 1,3-biphosphate; Isovalerylglucuronide; NAD(+); NADH; UDP; UDP-D-glucose; UDP-alpha-D-glucuronic acid; UTP; alcohol; alpha-D-glucose; alpha-D-glucose 1,6-bisphosphate; alpha-D-glucosyl-(1->4)-alpha-D-mannose; alpha-D-glucuronic acid; amylose; beta-D-fructofuranose; beta-D-fructofuranose 6-phosphate; dextrin; diphosphate(4-); glycogen; phosphate(3-); sucrose; water